Reaction: 2 iron(3+) (CHEBI:29034) + dihydrogen (CHEBI:18276) => 2 hydron (CHEBI:15378) + 2 iron(2+) (CHEBI:29033)

Catalytic residues:
- Arg463 (Arg463 in PDB 2frv chain D, CATH 1.10.645.10): electrostatic stabiliser, hydrogen bond donor
- Ser486 (Ser486 in PDB 2frv chain D, CATH 1.10.645.10): electrostatic stabiliser, hydrogen bond donor
- Cys530 (Cys530 in PDB 2frv chain D, CATH 1.10.645.10): hydrogen bond acceptor, hydrogen bond donor, metal ligand, proton acceptor, proton donor
- Cys533 (Cys533 in PDB 2frv chain D, CATH 1.10.645.10): activator, electrostatic stabiliser, metal ligand
- Glu18 (Glu18 in PDB 2frv chain D, CATH 1.10.645.10): hydrogen bond acceptor, hydrogen bond donor, proton acceptor, proton donor, proton relay
- Cys65 (Cys65 in PDB 2frv chain D, CATH 1.10.645.10): activator, metal ligand
- Cys68 (Cys68 in PDB 2frv chain D, CATH 1.10.645.10): activator, electrostatic stabiliser, metal ligand
- His72 (His72 in PDB 2frv chain D, CATH 1.10.645.10): electrostatic stabiliser, hydrogen bond donor

Mechanism proposal 1 (rating 3 of 3): Dihydrogen coordinates to the Ni(II) centre, and a single electron is transferred from Ni(II) to the electron acceptor through the iron-sulfur clusters. Cys530 acts as a general base, deprotonating the hydrogen molecule, which forms a hydride ion that bridges the two metal centres. Cys530 then loses its proton to bulk solvent in which another residue (Glu18) acts as a proton relay. Cys530 accepts the bridging hydride, with the electron pair being donated to the Ni(III) centre. Cys530 then loses its proton to bulk solvent in which another residue (Glu18) acts as a proton relay. A single electron is transferred from the Ni(III) centre to the electron acceptor via the iron-sulfur clusters.
Step 1. Hydrogen molecules diffuse from the surface of the protein and this is unlikely to be rate-limiting. Hydrogen easily permeates the protein and moves preferentially in channels to the Ni side of the active site. [PMID:17715982]. Dihydrogen coordinates to the Ni(II) centre, and a single electron is transferred from Ni(II) to the electron acceptor through the iron-sulfur clusters.
Step 2. Cys530 acts as a general base, deprotonating the hydrogen molecules, which forms a hydride ion that bridges the two metal centres.
Step 3. Cys530 loses its proton to bulk solvent in which Glu18 acts as a proton relay.
Step 4. Cys530 acts as a general base, accepting the bridging hydride, with the electron pair being donated to the Ni(III) centre.
Step 5. Cys530 loses its proton to bulk solvent in which Glu18 acts as a proton relay. A single electron is transferred from the Ni(III) centre to the electron acceptor via the iron-sulfur clusters.
Chemical components: native state of cofactor regenerated, native state of enzyme regenerated, proton relay, coordination, electron transfer, electron relay, coordination to a metal ion, decoordination from a metal ion, proton transfer
References: (PMID:Stein2001); (PMID:15134933); (PMID:18633545); (PMID:17715982); (PMID:11703120); (PMID:16511689); (PMID:20301175); (PMID:22945586); (PMID:11403633); (PMID:10378274); (PMID:7854413); (PMID:25624102); (PMID:27210596); (PMID:24392667); (PMID:21618994); (PMID:27617712); (PMID:28413691); (PMID:23053531); (PMID:26035632); (PMID:26259066); (PMID:26103582); (PMID:27493211)

The enzyme is cytochrome-c3 hydrogenase (EC 1.12.2.1), M-CSA entry 126. Reference protein: hydB (P12944) of Megalodesulfovibrio gigas (Desulfovibrio gigas).
Hydrogenases are enzymes that catalyse the reversible heterolytic dissociation of molecular hydrogen H2 to two protons and two electrons. The largest class of hydrogenases contains a NiFe center that is believed to be the catalytic site for hydrogen activation.The active site comprises a heterobimetallic cluster of Ni and Fe atoms. The bridging ligand X is proposed to be sulphur species due to the release of H2S during the course of the reaction. Several alternative mechanisms exist for hydrogen activation by transition metal complexes. Generally these reactions proceed through either oxidative addition or sigma-bond metathesis (which is usually described as homolytic and without strong charge polarisation unless R is a polar group). Hydrogen isotope exchange and computational experiments for this enzyme indicate that the H-H cleavage reaction is heterolytic [PMID:11703120]. Cytochrome c3, the physiological electron acceptor for this particular hydrogenase, is a tetraheme cytochrome. The hemes all have different potentials, and probably only one or two are likely to accept electrons from the enzyme under physiological conditions.
